4,4'-diaponeurosporene,AH2:oxygen 4-oxidoreductase
KEGG reaction R07654

Equation
4,4'-Diaponeurosporene + 3 Reduced acceptor + 3 Oxygen <=> 4,4'-Diaponeurosporenic acid + 3 Acceptor + 4 H2O

Substrate-product pairs
* 4,4'-Diaponeurosporene / 4,4'-Diaponeurosporenic acid (RC02089)

Pathways
* Carotenoid biosynthesis (map00906)
* Biosynthesis of secondary metabolites (map01110)

Orthologs
* diapolycopene oxygenase (crtP, K10210)

Comment
* 4,4'-diaponeurosporene oxidase(crtP)
* multi-step reaction (see R09727+R09728)
